MNXR119332: glycerophosphocholine acyltransferase

Reaction: a 2-lysophosphatidylcholine (MNXM1108004) + CoA (MNXM727276) = sn-glycerol 3-phosphocholine (MNXM1369256) + an acyl-CoA (MNXM729253)
Not balanced or not checked.
Compounds:
- a 2-lysophosphatidylcholine (MNXM1108004; metacycM:2-Lysophosphatidylcholines), C9H19NO7P*, charge 0, SMILES [*]C(=O)OC[C@@H](O)COP(=O)([O-])OCC[N+](C)(C)C
- CoA (MNXM727276; chebi:57287), C21H32N7O16P3S, charge -4, SMILES CC(C)(COP(=O)([O-])OP(=O)([O-])OC[C@H]1O[C@@H](N2C=NC3=C2N=CN=C3N)[C@H](O)[C@@H]1OP(=O)([O-])[O-])[C@@H](O)C(=O)NCCC(=O)NCCS
- sn-glycerol 3-phosphocholine (MNXM1369256; chebi:16870), C8H20NO6P, charge 0, SMILES C[N+](C)(C)CCOP(=O)([O-])OC[C@H](O)CO
- an acyl-CoA (MNXM729253; metacycM:ACYL-COA), C22H31N7O17P3S*, charge -4, SMILES [*]C(=O)SCCNC(=O)CCNC(=O)[C@H](O)C(C)(C)COP(=O)([O-])OP(=O)([O-])OC[C@H]1O[C@@H](N2C=NC3=C2N=CN=C3N)[C@H](O)[C@@H]1OP(=O)([O-])[O-]
EC numbers: 2.3.1

The same reaction in each source database:
- MetaCyc RXN-15380 (glycerophosphocholine acyltransferase): an acyl-CoA + sn-glycero-3-phosphocholine => a 2-lysophosphatidylcholine + coenzyme A
